Pathway figure: Epithelial to Mesenchymal Transition in Patients with Pancreatic Ductal Adenocarcinoma: State-of-the-Art and Therapeutic Opportunities
Paper: Epithelial to Mesenchymal Transition in Patients with Pancreatic Ductal Adenocarcinoma: State-of-the-Art and Therapeutic Opportunities. Julie Dardare, et al. Pharmaceuticals (Basel). 2021 Aug;14(8):740. PMC8399337, F1
Candidate Homo sapiens genes, from OCR of the figure and alias matching: IL1B, IL6, SMAD2, SMAD4, SMAD3, EGFR, GSK3B, CTNNB1, ZEB1
Candidate Mus musculus genes, from OCR of the figure and alias matching: Il1b, Il6, Smad2, Smad4, Smad3, Egfr, ras, Gsk3b, Ctnnb1, Zeb1

Caption: Signaling pathway involved in the epithelial to mesenchymal transition. Different signaling pathways can activate epithelial to mesenchymal transition (EMT) through the activation of EMT transcription factors ZEB1, SNAIL, and TWIST. Interleukin 6 (IL-6) and interleukin 1β (IL-1β) can bind cytokine receptors. Signaling is conducted through the activation of Janus kinase (JAK) and the recruitment of signal transducer and activator of transcription proteins (STATs); the dimer of STATs translocates into the nucleus to activate the transcription of genes. The transforming growth factor β (TGF-β) signal is conducted by SMADs protein into the nucleus, and the trimer activates the transcription. Tyrosine kinase receptors (RTK), such as epidermal growth factor receptor (EGFR), fibroblast growth factor receptor (FGFR), or platelet-derived growth factor receptor (PDGFR), induce PI3K, AKT, and nuclear factor-κB (NF-κB). The TGF-β pathway and RTK are also able to trigger the RAS-RAF-MEK-ERK signaling pathway. The WNT signaling results in the release of β-Catenin from the glycogen synthase kinase-3β (GSK3β)–axis inhibition protein (AXIN) complex. β-Catenin moves into the nucleus and binds to the transcription factors T cell factor (TCF) and the lymphoid enhancer-binding factor (LEF). Intracellular domain of the notch receptor (Notch ICD) is cleaved after the activation of the receptor, then it can translocate into the nucleus and act as a transcriptional co-activator. Hedgehog signaling induces EMT-associated gene expression through the activation of GLI1.
